MNXR152317: UDPglucose:sinapate D-glucosyltransferase

Reaction: UDP (MNXM1102128) + 1-O-(trans-sinapoyl)-beta-D-glucose (MNXM1106720) = UDP-alpha-D-glucose (MNXM1364019) + (E)-sinapate (MNXM726760)
Mass and charge balanced.
Compounds:
- UDP (MNXM1102128; chebi:58223), C9H11N2O12P2, charge -3, SMILES O=C1C=CN([C@@H]2O[C@H](COP(=O)([O-])OP(=O)([O-])[O-])[C@@H](O)[C@H]2O)C(=O)N1
- 1-O-(trans-sinapoyl)-beta-D-glucose (MNXM1106720; chebi:16546), C17H22O10, charge 0, SMILES COC1=CC(/C=C/C(=O)O[C@@H]2O[C@H](CO)[C@@H](O)[C@H](O)[C@H]2O)=CC(OC)=C1O
- UDP-alpha-D-glucose (MNXM1364019; chebi:58885), C15H22N2O17P2, charge -2, SMILES O=C1C=CN([C@@H]2O[C@H](COP(=O)([O-])OP(=O)([O-])O[C@H]3O[C@H](CO)[C@@H](O)[C@H](O)[C@H]3O)[C@@H](O)[C@H]2O)C(=O)N1
- (E)-sinapate (MNXM726760; chebi:30023), C11H11O5, charge -1, SMILES COC1=CC(/C=C/C(=O)[O-])=CC(OC)=C1O
EC numbers: 2.4.1.120 (sinapate 1-glucosyltransferase); 2.4.1.126 (hydroxycinnamate 4-beta-glucosyltransferase)

The same reaction in each source database:
- KEGG R02380 (UDPglucose:sinapate D-glucosyltransferase): UDP-glucose + Sinapate <=> UDP + 1-O-Sinapoyl-beta-D-glucose
- MetaCyc SINAPATE-1-GLUCOSYLTRANSFERASE-RXN: UDP-alpha-D-glucose + sinapate => 1-O-sinapoyl-beta-D-glucose + UDP
- Rhea 13305: (E)-sinapate + UDP-alpha-D-glucose = 1-O-(trans-sinapoyl)-beta-D-glucose + UDP
- SABIO-RK 2324: UDPglucose + Sinapate = UDP + 1-Sinapoyl-D-glucose
- ModelSEED rxn01713 (UDPglucose:sinapate D-glucosyltransferase; R02380; UDP-glucose:sinapate D-glucosyltransferase; UDP-glucose:sinapic acid glucosyltransferase; sinapate 1-glucosyltransferase; uridine 5'-diphosphoglucose-hydroxycinnamic acid acylglucosyltransferase; uridine diphosphoglucose-sinapate glucosyltransferase): UDP-glucose + H+ + Sinapate = UDP + 1-O-Sinapoyl-beta-D-glucose
- ModelSEED rxn27204 (sinapate 1-glucosyltransferase; SINAPATE-1-GLUCOSYLTRANSFERASE-RXN.c; UDP-glucose:sinapate D-glucosyltransferase; UDP-glucose:sinapic acid glucosyltransferase; uridine 5'-diphosphoglucose-hydroxycinnamic acid acylglucosyltransferase; uridine diphosphoglucose-sinapate glucosyltransferase): H+ + Sinapate + UDP-GLUCOSE = UDP + 1-O-Sinapoyl-beta-D-glucose
